Paternal restraint stress affects offspring metabolism via ATF-2 dependent mechanisms in Drosophila melanogaster germ cells
Paternal restraint stress affects offspring metabolism via ATF-2 dependent mechanisms in Drosophila melanogaster germ cells. Ki-Hyeon Seong, et al. Commun Biol. 2020;3:208. PMC7198565, F7

Restraint stress information, received by the central nervous system (CNS) and/or other sensing tissues, promotes expression of upd3 in peripheral somatic tissues. In germ cells, accumulated humoral Upd3 activates the JAK/STAT pathway, which subsequently activates the p38-dATF-2 pathway. Phosphorylated dATF-2 may be released from the promotor regions of its target genes, resulting in decreased H3K9me2 levels. Epigenetic marks may be retained in mature sperm and inherited by offspring. After fertilization, histone marks may act as inheritable epigenetic memory and regulate gene expression. We observed that genes involved in the one-carbon metabolic pathway were upregulated in offspring from the paternal restraint stress-exposed fathers, while genes involved in the respiratory metabolic pathway were downregulated. We assume that paternal restraint stress-induced- and dATF-2-mediated upregulation of the one-carbon cycle induces downregulation of respiratory metabolism due to a trade-off relationship between these two metabolic processes.
